Candidate Homo sapiens genes, from OCR of the figure and alias matching: FBXO2, APC, CDH1, CCNB1, APP, FBXW7, MDM2
Candidate Mus musculus genes, from OCR of the figure and alias matching: Fbxo2, Apc, Cdh1, Ccnb1, App, Fbxw7, Mdm2

Caption: Regulation of protein trafficking, receptor signaling, and protein clearance by ubiquitination in Alzheimer's disease. Improper processing of APP and Tau contribute to the pathology of AD. Excessive or improperly folded APP is cleared from the ER by HDR1 and Fbxo2 through the addition of K-48 linked chains. Ubiquitin-mediated processes are indicated by dashed lines. Maturation of APP is arrested in the early secretory pathway by non-degradative, K-63 linked ubiquitination that is stimulated by Ubiquilin 1. Surface APP is endocytosed to the late Golgi, where it is cleaved by secretases including BACE-1 and PS-1, whose levels are regulated by the E3 ligases Fbxo2 and FBXW-7, respectively. The cleavage of APP results in the production of Amyloid-Beta, which can be targeted for degradation by CHIP. Uncleared Amyloid-Beta is exocytosed to the extracellular space, where it aggregates to form plaques. Amyloid-Beta can influence NMDA receptor signaling. NMDA receptor activation stimulates the kinase Cdk5, which results in the downstream inhibition of the E3 ligase APC and blocks the degradation of cyclin B1. NMDA receptor signaling also increases the activation of GSK3B, which phosphorylates Tau. GSK3B is targeted for degradation by NUB1, which also blocks the interaction between GSK3B and Tau. GSK3B activity is increased by complexing with p53, whose levels are regulated by the E3 ligase MDM2. Under conditions of cellular stress, MDM2 auto-ubiquitinates and targets itself for degradation. The E3 ligase CHIP targets Tau, but can have divergent effects on its handling. When working in combination with Hsp70, CHIP targets Tau for degradation. However, when Hsp90 is involved, CHIP facilitates an alternative ubiquitination of unknown linkage type, resulting in the accumulation of phosphorylated tau. Through an unknown mechanism, this accumulated Tau then forms insoluble protein aggregates.
Paper: Ubiquitin pathways in neurodegenerative disease. Graham Atkin, et al. Front Mol Neurosci. 2014;7:63. PMC4085722, F2
Pathway figure: Regulation of protein trafficking, receptor signaling, and protein clearance by ubiquitination in Alzheimer's disease
